# References for The AP-4 Complex Accessory Subunit RUSC2 (RUSC2) Family (TC 8.A.189)

Guardia, C.M., A. Jain, R. Mattera, A. Friefeld, Y. Li, and J.S. Bonifacino. (2021). RUSC2 and WDR47 oppositely regulate kinesin-1-dependent distribution of ATG9A to the cell periphery. Mol. Biol. Cell 32: ar25.